Organism: Mus musculus
Source: PhosphoSitePlus regulatory sites

Modified sites with a known effect (1):
- K2072 ubiquitylation: ETVVLKLkDCPSGED | function: enzymatic activity, inhibited | process: cell differentiation, inhibited; transcription, inhibited | PMID 28351977

Protein: Jmjd1c (jumonji domain containing 1C)
Protein type: DEMETHYLASE; Demethylase; EC 1.14.11.-; Nuclear receptor co-regulator; Oxidoreductase; Transcription, coactivator/corepressor
UniProt: Q69ZK6
